# hsa-miR-4772-5p

Organism: Homo sapiens
Source: DIANA-TarBase

Experimentally supported targets (14):
- CHERP (calcium homeostasis endoplasmic reticulum protein)
- ICE1 (interactor of little elongation complex ELL subunit 1)
- POLDIP2 (DNA polymerase delta interacting protein 2)
- DCLRE1A (DNA cross-link repair 1A)
- FADS2 (fatty acid desaturase 2)
- FANCE (FA complementation group E)
- TGFBR1 (transforming growth factor beta receptor 1)
- UBR7 (ubiquitin protein ligase E3 component n-recognin 7)
- MAML2 (mastermind like transcriptional coactivator 2)
- H2BC9 (H2B clustered histone 9)
- SOS2 (SOS Ras/Rho guanine nucleotide exchange factor 2)
- ZBTB10 (zinc finger and BTB domain containing 10)
- PDE12 (phosphodiesterase 12)
- CBLL1 (Cbl proto-oncogene like 1)
